Ligand: Prostaglandin E2
Organism: Homo sapiens

Receptors in cell-cell communication lists:
- PTGER1 (Prostaglandin E2 receptor EP1 subtype): listed by MEBOCOST, MetaLinksDB; metabolite receptor; metabolite activation; metabolite binding; score 998; PMID 17761898
- PTGER2 (Prostaglandin E2 receptor EP2 subtype): listed by MEBOCOST, MetaLinksDB; metabolite receptor; metabolite activation; metabolite binding; score 998; metabolite inhibition; PMID 17761898
- PTGER3 (Prostaglandin E2 receptor EP3 subtype): listed by MEBOCOST, MetaLinksDB; metabolite receptor; metabolite activation; metabolite binding; score 999
- PTGER4 (Prostaglandin E2 receptor EP4 subtype): listed by MEBOCOST, MetaLinksDB; metabolite receptor; metabolite activation; metabolite binding; score 999; PMID 33129574
- ACKR3 (Atypical chemokine receptor 3): listed by MetaLinksDB; metabolite binding; score 928
- ADORA1 (Adenosine receptor A1): listed by MetaLinksDB; metabolite binding; score 928
- ADORA2A (Adenosine receptor A2a): listed by MetaLinksDB; metabolite binding; score 934
- ADORA2B (Adenosine receptor A2b): listed by MetaLinksDB; metabolite binding; score 934
- ADRA1A (Alpha-1A adrenergic receptor): listed by MetaLinksDB; metabolite binding; score 928
- ADRA1B (Alpha-1B adrenergic receptor): listed by MetaLinksDB; metabolite binding; score 928
- ADRA1D (Alpha-1D adrenergic receptor): listed by MetaLinksDB; metabolite binding; score 935
- ADRA2A (Alpha-2A adrenergic receptor): listed by MetaLinksDB; metabolite binding; score 928
- ADRA2C (Alpha-2C adrenergic receptor): listed by MetaLinksDB; metabolite binding; score 928
- ADRB1 (Beta-1 adrenergic receptor): listed by MetaLinksDB; metabolite binding; score 928
- ADRB2 (Beta-2 adrenergic receptor): listed by MetaLinksDB; metabolite binding; score 939
- ADRB3 (Beta-3 adrenergic receptor): listed by MetaLinksDB; metabolite binding; score 928
- AGTR1 (Type-1 angiotensin II receptor): listed by MetaLinksDB; metabolite binding; score 940
- AGTR2 (Type-2 angiotensin II receptor): listed by MetaLinksDB; metabolite binding; score 928
- APLNR (Apelin receptor): listed by MetaLinksDB; metabolite binding; score 928
- AVPR1A (Vasopressin V1a receptor): listed by MetaLinksDB; metabolite binding; score 928
- AVPR1B (Vasopressin V1b receptor): listed by MetaLinksDB; metabolite binding; score 309
- AVPR2 (Vasopressin V2 receptor): listed by MetaLinksDB; metabolite binding; score 928
- BDKRB1 (B1 bradykinin receptor): listed by MetaLinksDB; metabolite binding; score 938
- BRS3 (Bombesin receptor subtype-3): listed by MetaLinksDB; metabolite binding; score 309
- CATSPER1 (Cation channel sperm-associated protein 1): listed by MetaLinksDB; metabolite activation
- CATSPER2 (Cation channel sperm-associated protein 2): listed by MetaLinksDB; metabolite activation
- CATSPER3 (Cation channel sperm-associated protein 3): listed by MetaLinksDB; metabolite activation
- CATSPER4 (Cation channel sperm-associated protein 4): listed by MetaLinksDB; metabolite activation
- CCKAR (Cholecystokinin receptor type A): listed by MetaLinksDB; metabolite binding; score 928
- CCKBR (Gastrin/cholecystokinin type B receptor): listed by MetaLinksDB; metabolite binding; score 928
- CCR1 (C-C chemokine receptor type 1): listed by MetaLinksDB; metabolite binding; score 935
- CCR3 (C-C chemokine receptor type 3): listed by MetaLinksDB; metabolite binding; score 928
- CCR4 (C-C chemokine receptor type 4): listed by MetaLinksDB; metabolite binding; score 928
- CCR5 (C-C chemokine receptor type 5): listed by MetaLinksDB; metabolite binding; score 941
- CCR9 (C-C chemokine receptor type 9): listed by MetaLinksDB; metabolite binding; score 928
- CNR1 (Cannabinoid receptor 1): listed by MetaLinksDB; metabolite binding; score 935
- CNR2 (Cannabinoid receptor 2): listed by MetaLinksDB; metabolite binding; score 928
- CXCR4 (C-X-C chemokine receptor type 4): listed by MetaLinksDB; metabolite binding; score 939
- CXCR6 (C-X-C chemokine receptor type 6): listed by MetaLinksDB; metabolite binding; score 986; metabolite activation
- DRD2 (Dopamine receptor D2): listed by MetaLinksDB; metabolite binding; score 936
- DRD3 (Dopamine receptor D3): listed by MetaLinksDB; metabolite binding; score 928
- DRD4 (Dopamine receptor D4): listed by MetaLinksDB; metabolite binding; score 928
- DRD5 (Dopamine receptor D5): listed by MetaLinksDB; metabolite binding; score 928
- EDNRA (Endothelin-1 receptor): listed by MetaLinksDB; metabolite binding; score 945
- EDNRB (Endothelin receptor type B): listed by MetaLinksDB; metabolite binding; score 945
- FFAR4 (Free fatty acid receptor 4): listed by MetaLinksDB; metabolite binding; score 309
- GALR1 (Galanin receptor type 1): listed by MetaLinksDB; metabolite binding; score 928
- GALR2 (Galanin receptor type 2): listed by MetaLinksDB; metabolite binding; score 928
- GALR3 (Galanin receptor type 3): listed by MetaLinksDB; metabolite binding; score 928
- GHSR (Growth hormone secretagogue receptor type 1): listed by MetaLinksDB; metabolite binding; score 934
- GNRHR (Gonadotropin-releasing hormone receptor): listed by MetaLinksDB; metabolite binding; score 935
- GPR119 (Glucose-dependent insulinotropic receptor): listed by MetaLinksDB; metabolite binding; score 309
- GPR12 (G protein-coupled receptor 12): listed by MetaLinksDB; metabolite binding; score 309
- GPR135 (G protein-coupled receptor 135): listed by MetaLinksDB; metabolite binding; score 309
- GPR139 (Probable G protein-coupled receptor 139): listed by MetaLinksDB; metabolite binding; score 309
- GPR142 (G protein-coupled receptor 142): listed by MetaLinksDB; metabolite binding; score 309
- GPR148 (Probable G protein-coupled receptor 148): listed by MetaLinksDB; metabolite binding; score 309
- GPR150 (Probable G protein-coupled receptor 150): listed by MetaLinksDB; metabolite binding; score 309
- GPR151 (G protein-coupled receptor 151): listed by MetaLinksDB; metabolite binding; score 309
- GPR173 (Probable G protein-coupled receptor 173): listed by MetaLinksDB; metabolite binding; score 309
- GPR176 (G protein-coupled receptor 176): listed by MetaLinksDB; metabolite binding; score 309
- GPR19 (Probable G protein-coupled receptor 19): listed by MetaLinksDB; metabolite binding; score 309
- GPR22 (G protein-coupled receptor 22): listed by MetaLinksDB; metabolite binding; score 309
- GPR26 (G protein-coupled receptor 26): listed by MetaLinksDB; metabolite binding; score 309
- GPR27 (Probable G protein-coupled receptor 27): listed by MetaLinksDB; metabolite binding; score 309
- GPR3 (G protein-coupled receptor 3): listed by MetaLinksDB; metabolite binding; score 309
- GPR37 (Prosaposin receptor GPR37): listed by MetaLinksDB; metabolite binding; score 309
- GPR37L1 (G protein-coupled receptor 37-like 1): listed by MetaLinksDB; metabolite binding; score 309
- GPR39 (G protein-coupled receptor 39): listed by MetaLinksDB; metabolite binding; score 309
- GPR45 (Probable G protein-coupled receptor 45): listed by MetaLinksDB; metabolite binding; score 309
- GPR52 (G protein-coupled receptor 52): listed by MetaLinksDB; metabolite binding; score 309
- GPR6 (G protein-coupled receptor 6): listed by MetaLinksDB; metabolite binding; score 309
- GPR61 (G protein-coupled receptor 61): listed by MetaLinksDB; metabolite binding; score 309
- GPR62 (G protein-coupled receptor 62): listed by MetaLinksDB; metabolite binding; score 309
- GPR63 (Probable G protein-coupled receptor 63): listed by MetaLinksDB; metabolite binding; score 309
- GPR65 (G protein-coupled receptor 65): listed by MetaLinksDB; metabolite binding; score 928
- GPR78 (G protein-coupled receptor 78): listed by MetaLinksDB; metabolite binding; score 309
- GPR83 (G protein-coupled receptor 83): listed by MetaLinksDB; metabolite binding; score 309
- GPR84 (G protein-coupled receptor 84): listed by MetaLinksDB; metabolite binding; score 309
- GPR85 (Probable G protein-coupled receptor 85): listed by MetaLinksDB; metabolite binding; score 309
- GPR88 (G protein-coupled receptor 88): listed by MetaLinksDB; metabolite binding; score 309
- GRPR (Gastrin-releasing peptide receptor): listed by MetaLinksDB; metabolite binding; score 928
- HCRTR1 (Orexin/Hypocretin receptor type 1): listed by MetaLinksDB; metabolite binding; score 928
- HCRTR2 (Orexin receptor type 2): listed by MetaLinksDB; metabolite binding; score 928
- HRH2 (Histamine H2 receptor): listed by MetaLinksDB; metabolite binding; score 928
- HRH3 (Histamine H3 receptor): listed by MetaLinksDB; metabolite binding; score 928
- HRH4 (Histamine H4 receptor): listed by MetaLinksDB; metabolite binding; score 928
- HTR1A (5-hydroxytryptamine receptor 1A): listed by MetaLinksDB; metabolite binding; score 928
- HTR1B (5-hydroxytryptamine receptor 1B): listed by MetaLinksDB; metabolite binding; score 928
- HTR1E (5-hydroxytryptamine receptor 1E): listed by MetaLinksDB; metabolite binding; score 928
- HTR1F (5-hydroxytryptamine receptor 1F): listed by MetaLinksDB; metabolite binding; score 928
- HTR2B (5-hydroxytryptamine receptor 2B): listed by MetaLinksDB; metabolite binding; score 928
- HTR2C (5-hydroxytryptamine receptor 2C): listed by MetaLinksDB; metabolite binding; score 928
- HTR4 (5-hydroxytryptamine receptor 4): listed by MetaLinksDB; metabolite binding; score 928
- HTR5A (5-hydroxytryptamine receptor 5A): listed by MetaLinksDB; metabolite binding; score 928
- HTR6 (5-hydroxytryptamine receptor 6): listed by MetaLinksDB; metabolite binding; score 928
- HTR7 (5-hydroxytryptamine receptor 7): listed by MetaLinksDB; metabolite binding; score 939
- KISS1R (KiSS-1 receptor): listed by MetaLinksDB; metabolite binding; score 928
- LPAR1 (Lysophosphatidic acid receptor 1): listed by MetaLinksDB; metabolite binding; score 928
- LPAR2 (Lysophosphatidic acid receptor 2): listed by MetaLinksDB; metabolite binding; score 928
- LPAR3 (Lysophosphatidic acid receptor 3): listed by MetaLinksDB; metabolite binding; score 928
- LTB4R (Leukotriene B4 receptor 1): listed by MetaLinksDB; metabolite binding; score 940
- LTB4R2 (Leukotriene B4 receptor 2): listed by MetaLinksDB; metabolite binding; score 928
- MC1R (Melanocyte-stimulating hormone receptor): listed by MetaLinksDB; metabolite binding; score 928
- MC2R (Adrenocorticotropic hormone receptor): listed by MetaLinksDB; metabolite binding; score 928
- MC3R (Melanocortin receptor 3): listed by MetaLinksDB; metabolite binding; score 928
- MC4R (Melanocortin receptor 4): listed by MetaLinksDB; metabolite binding; score 928
- MC5R (Melanocortin receptor 5): listed by MetaLinksDB; metabolite binding; score 928
- MCHR1 (Melanin-concentrating hormone receptor 1): listed by MetaLinksDB; metabolite binding; score 928
- MCHR2 (Melanin-concentrating hormone receptor 2): listed by MetaLinksDB; metabolite binding; score 928
- MLNR (Motilin receptor): listed by MetaLinksDB; metabolite binding; score 928
- NMBR (Neuromedin-B receptor): listed by MetaLinksDB; metabolite binding; score 928
- NMUR1 (Neuromedin-U receptor 1): listed by MetaLinksDB; metabolite binding; score 928
- NMUR2 (Neuromedin-U receptor 2): listed by MetaLinksDB; metabolite binding; score 928
- NPBWR2 (Neuropeptides B/W receptor type 2): listed by MetaLinksDB; metabolite binding; score 928
- NPFFR1 (Neuropeptide FF receptor 1): listed by MetaLinksDB; metabolite binding; score 937
- NPFFR2 (Neuropeptide FF receptor 2): listed by MetaLinksDB; metabolite binding; score 937
- NPSR1 (Neuropeptide S receptor): listed by MetaLinksDB; metabolite binding; score 928
- NPY1R (Neuropeptide Y receptor type 1): listed by MetaLinksDB; metabolite binding; score 928
- NPY2R (Neuropeptide Y receptor type 2): listed by MetaLinksDB; metabolite binding; score 928
- NPY4R (Neuropeptide Y receptor type 4): listed by MetaLinksDB; metabolite binding; score 928
- NPY5R (Neuropeptide Y receptor type 5): listed by MetaLinksDB; metabolite binding; score 928
- NTSR1 (Neurotensin receptor type 1): listed by MetaLinksDB; metabolite binding; score 928
- NTSR2 (Neurotensin receptor type 2): listed by MetaLinksDB; metabolite binding; score 928
- OPN1LW (Long-wave-sensitive opsin 1): listed by MetaLinksDB; metabolite binding; score 309
- OPN1SW (Short-wave-sensitive opsin 1): listed by MetaLinksDB; metabolite binding; score 309
- OPN3 (Opsin-3): listed by MetaLinksDB; metabolite binding; score 309
- OPN4 (Melanopsin): listed by MetaLinksDB; metabolite binding; score 928
- OPN5 (Opsin-5): listed by MetaLinksDB; metabolite binding; score 309
- OPRD1 (Delta-type opioid receptor): listed by MetaLinksDB; metabolite binding; score 928
- OPRK1 (Kappa-type opioid receptor): listed by MetaLinksDB; metabolite binding; score 928
- OPRL1 (Nociceptin receptor): listed by MetaLinksDB; metabolite binding; score 936
- OPRM1 (Mu-type opioid receptor): listed by MetaLinksDB; metabolite binding; score 928
- OXTR (Oxytocin receptor): listed by MetaLinksDB; metabolite binding; score 947
- PRLHR (Prolactin-releasing peptide receptor): listed by MetaLinksDB; metabolite binding; score 309
- PROKR1 (Prokineticin receptor 1): listed by MetaLinksDB; metabolite binding; score 928
- PROKR2 (Prokineticin receptor 2): listed by MetaLinksDB; metabolite binding; score 928
- PTGDR (Prostaglandin D2 receptor): listed by MetaLinksDB; metabolite activation; metabolite binding; score 934
- PTGDR2 (Prostaglandin D2 receptor 2): listed by MetaLinksDB; metabolite activation
- PTGFR (Prostaglandin F2-alpha receptor): listed by MetaLinksDB; metabolite activation; metabolite binding; score 935
- PTGIR (Prostacyclin receptor): listed by MetaLinksDB; metabolite binding; score 970; metabolite activation
- QRFPR (Pyroglutamylated RF-amide peptide receptor): listed by MetaLinksDB; metabolite binding; score 928
- RHO (Rhodopsin): listed by MetaLinksDB; metabolite binding; score 309
- RXFP3 (Relaxin-3 receptor 1): listed by MetaLinksDB; metabolite binding; score 928
- RXFP4 (Relaxin-3 receptor 2): listed by MetaLinksDB; metabolite binding; score 928
- SLC22A1 (Solute carrier family 22 member 1): listed by MEBOCOST; metabolite transporter
- SLC22A2 (Solute carrier family 22 member 2): listed by MEBOCOST; metabolite transporter
- SSTR1 (Somatostatin receptor type 1): listed by MetaLinksDB; metabolite binding; score 928
- SSTR2 (Somatostatin receptor type 2): listed by MetaLinksDB; metabolite binding; score 928
- SSTR4 (Somatostatin receptor type 4): listed by MetaLinksDB; metabolite binding; score 928
- SSTR5 (Somatostatin receptor type 5): listed by MetaLinksDB; metabolite binding; score 928
- TAAR1 (Trace amine-associated receptor 1): listed by MetaLinksDB; metabolite binding; score 928
- TAAR2 (Trace amine-associated receptor 2): listed by MetaLinksDB; metabolite binding; score 309
- TAAR5 (Trace amine-associated receptor 5): listed by MetaLinksDB; metabolite binding; score 309
- TAAR6 (Trace amine-associated receptor 6): listed by MetaLinksDB; metabolite binding; score 309
- TAAR8 (Trace amine-associated receptor 8): listed by MetaLinksDB; metabolite binding; score 309
- TBXA2R (Thromboxane A2 receptor): listed by MetaLinksDB; metabolite activation; metabolite binding; score 977
- TNFRSF1A (Tumor necrosis factor receptor superfamily member 1A): listed by MetaLinksDB; metabolite activation; score 766
- TRHR (Thyrotropin-releasing hormone receptor): listed by MetaLinksDB; metabolite binding; score 928
- UTS2R (Urotensin-2 receptor): listed by MetaLinksDB; metabolite binding; score 928